phospholipid biosynthesis
GO-CAM causal activity model. Organism: Saccharomyces cerevisiae S288C.
Gene products: CHO1, CHO2, CRD1, GEP4, OPI3, PGS1, PSD1, PSD2

Steps, upstream to downstream:
1. CDP-diacylglycerol-serine O-phosphatidyltransferase activity, enabled by CHO1 [automatically integrated combinatorial: GO_REF:0000123]
   CDP-diacylglycerol + L-serine zwitterion => 3-sn-phosphatidyl-L-serine + hydron + cytidine 5'-monophosphate(2-) [GO_REF:0000123]
   occurs in: cytosol [GO_REF:0000123]
   part of: phospholipid biosynthetic process [GO_REF:0000123]
   provides input for step 3 (PSD1 phosphatidylserine decarboxylase activity) [automatically integrated combinatorial: GO_REF:0000123]; step 2 (PSD2 phosphatidylserine decarboxylase activity) [automatically integrated combinatorial: GO_REF:0000123]
2. phosphatidylserine decarboxylase activity, enabled by PSD2 [automatically integrated combinatorial: GO_REF:0000123]
   3-sn-phosphatidyl-L-serine + hydron => phosphatidylethanolamine + carbon dioxide [GO_REF:0000123]
   occurs in: cytosol [GO_REF:0000123]
   part of: phospholipid biosynthetic process [GO_REF:0000123]
   provides input for step 4 (CHO2 phosphatidylethanolamine N-methyltransferase activity) [automatically integrated combinatorial: GO_REF:0000123]
3. phosphatidylserine decarboxylase activity, enabled by PSD1 [automatically integrated combinatorial: GO_REF:0000123]
   3-sn-phosphatidyl-L-serine + hydron => phosphatidylethanolamine + carbon dioxide [GO_REF:0000123]
   occurs in: cytosol [GO_REF:0000123]
   part of: phospholipid biosynthetic process [GO_REF:0000123]
   provides input for step 4 (CHO2 phosphatidylethanolamine N-methyltransferase activity) [automatically integrated combinatorial: GO_REF:0000123]
4. phosphatidylethanolamine N-methyltransferase activity, enabled by CHO2 [automatically integrated combinatorial: GO_REF:0000123]
   phosphatidylethanolamine + S-adenosyl-L-methionine zwitterion => hydron + phosphatidyl-N-methylethanolamine + S-adenosyl-L-homocysteine zwitterion [GO_REF:0000123]
   occurs in: cytosol [GO_REF:0000123]
   part of: phospholipid biosynthetic process [GO_REF:0000123]
   provides input for step 5 (OPI3 phosphatidyl-N-methylethanolamine N-methyltransferase activity) [automatically integrated combinatorial: GO_REF:0000123]
5. phosphatidyl-N-methylethanolamine N-methyltransferase activity, enabled by OPI3 [automatically integrated combinatorial: GO_REF:0000123]
   phosphatidyl-N-methylethanolamine + S-adenosyl-L-methionine zwitterion => hydron + phosphatidyl-N,N-dimethylethanolamine + S-adenosyl-L-homocysteine zwitterion [GO_REF:0000123]
   occurs in: cytosol [GO_REF:0000123]
   part of: phospholipid biosynthetic process [GO_REF:0000123]
   provides input for step 6 (OPI3 phosphatidyl-N-methylethanolamine N-methyltransferase activity) [automatically integrated combinatorial: GO_REF:0000123]
6. phosphatidyl-N-methylethanolamine N-methyltransferase activity, enabled by OPI3 [automatically integrated combinatorial: GO_REF:0000123]
   phosphatidyl-N,N-dimethylethanolamine + S-adenosyl-L-methionine zwitterion => 1,2-diacyl-sn-glycero-3-phosphocholine(1+) + S-adenosyl-L-homocysteine zwitterion [GO_REF:0000123]
   occurs in: cytosol [GO_REF:0000123]
   part of: phospholipid biosynthetic process [GO_REF:0000123]
7. CDP-diacylglycerol-glycerol-3-phosphate 3-phosphatidyltransferase activity, enabled by PGS1 [automatically integrated combinatorial: GO_REF:0000123]
   CDP-diacylglycerol + sn-glycerol 3-phosphate(2-) => hydron + 1-(3-sn-phosphatidyl)-sn-glycerol 3-phosphate + cytidine 5'-monophosphate(2-) [GO_REF:0000123]
   occurs in: cytosol [GO_REF:0000123]
   part of: phospholipid biosynthetic process [GO_REF:0000123]
   provides input for step 8 (GEP4 phosphatidylglycerophosphatase activity) [automatically integrated combinatorial: GO_REF:0000123]
8. phosphatidylglycerophosphatase activity, enabled by GEP4 [automatically integrated combinatorial: GO_REF:0000123]
   water + 1-(3-sn-phosphatidyl)-sn-glycerol 3-phosphate => hydrogenphosphate + 1,2-diacyl-sn-glycero-3-phospho-(1'-sn-glycerol)(1-) [GO_REF:0000123]
   occurs in: cytosol [GO_REF:0000123]
   part of: phospholipid biosynthetic process [GO_REF:0000123]
   provides input for step 9 (CRD1 cardiolipin synthase (CMP-forming) activity) [automatically integrated combinatorial: GO_REF:0000123]
9. cardiolipin synthase (CMP-forming) activity, enabled by CRD1 [automatically integrated combinatorial: GO_REF:0000123]
   1,2-diacyl-sn-glycero-3-phospho-(1'-sn-glycerol)(1-) => glycerol + cardiolipin(2-) [GO_REF:0000123]
   occurs in: cytosol [GO_REF:0000123]
   part of: phospholipid biosynthetic process [GO_REF:0000123]